Escherichia coli K-12 MG1655: enzymatic reactions outside pathways, EC 1.19

Source: EcoCyc

Reactions:
- a reduced flavodoxin + NADP+ <=> an oxidized flavodoxin + NADPH + H+ (EC 1.19.1.1; FLAVONADPREDUCT-RXN)
   enzyme: flavodoxin-NADP+ reductase, encoded by fpr (b3924); cofactors: FAD; Km oxidized flavodoxin 2 4 µM, oxidized flavodoxin 1 7.6 µM, NADPH 3.85 µM, an oxidized flavodoxin 6.84 µM; kcat oxidized flavodoxin 2 0.0039 /s, oxidized flavodoxin 1 0.0042 /s, NADPH 0.07 /s; evidence: experimental, PMID 7635836, 7042345, 4154078, 9839946, 11085917, 12234497. Note: Reduction of flavodoxin proceeds to an equilibrium mixture of 52% FlH2 and 48% FlH [PMID 7042345].  A variety of artificial electron acceptors, such as ferricyanide or cytochrome c, can be used in place of flavodoxin [PMID 9839946].
